GRIK2: pathway-derived functional interactions
Reactome functional interaction network. Organism: Homo sapiens.

GRIK2 acts on [catalysis] RAC1, RHOG, RHOJ, RHOQ.
GRIK2 is functionally linked, without direction, to [same complex, shared input] HTT.
GRIK2 is functionally linked, without direction, to [same complex] CALM3, DLG1, DLG3, DLG4, GRIK1, GRIK4, GRIK5, GRIN1, GRIN2A, GRIN2B, GRIN2C, GRIN2D, GRIN3A, HAP1, NCALD.